DENND4A: pathway-derived functional interactions
Reactome functional interaction network. Organism: Homo sapiens.

- DENND4A acts on [catalysis] CHM, CHML, GDI1, GDI2, RAB10.
- DENND4A is acted on by [expression control] EGR1, MEF2A, NFKB1, STAT1, ZNF263.